Organism: Neospora caninum Liverpool
Source: Library of Apicomplexan Metabolic Pathways (LAMP)

Enzymes:
- Malate dehydrogenase; EC Number: 1.1.1.37; Gene id: NCLIV_011120
- Isocitrate dehydrogenase (ICDH2); EC Number: 1.1.1.42; Gene id: NCLIV_056480
- Malate dehydrogenase (Quinone); EC Number: 1.1.99.16 (Entry changed to 1.1.5.4); Gene id: NCLIV_040970
- Oxoglutarate dehydrogenase E1 subunit (part of oxoglutarate dehydrogenase complex); EC Number: 1.2.4.2; Gene id: NCLIV_018800
- Succinate dehydrogenase; EC Number: 1.3.99.1; Gene id: NCLIV_052230
- Succinate dehydrogenase; EC Number: 1.3.99.1; Gene id: NCLIV_052500
- Succinate dehydrogenase; EC Number: 1.3.99.1; Gene id: NCLIV_068970
- Glutamate dehydrogenase; EC Number: 1.4.1.4; Gene id: NCLIV_000130
- Dihydrolipoamide dehydrogenase (part of oxoglutarate dehydrogenase complex); EC Number: 1.8.1.4; Gene id: NCLIV_044200
- Dihydrolipoamide S-succinyl transferase (part of oxoglutarate dehydrogenase complex); EC Number: 2.3.1.61; Gene id: NCLIV_061040
- Citrate (si)-synthase; EC Number: 2.3.3.1; Gene id: NCLIV_021820
- Citrate (si)-synthase; EC Number: 2.3.3.1; Gene id: NCLIV_037460
- ATP-citrate synthase; EC Number: 2.3.3.8; Gene id: NCLIV_048670
- Fumarate hydratase; EC Number: 4.2.1.2; Gene id: NCLIV_038850
- Aconitate hydratase; EC Number: 4.2.1.3; Gene id: NCLIV_046260
- Succinate-CoA ligase; EC Number: 6.2.1.4; Gene id: NCLIV_042590
- Succinate-CoA ligase; EC Number: 6.2.1.5; Gene id: NCLIV_053880
- Oxoglutarate/malate translocator; EC Number: none; Gene id: NCLIV_033680
- Amino acid transporter; EC Number: none; Gene id: NCLIV_043960
- Acetyl-CoA transporter; EC Number: none; Gene id: NCLIV_060190
- Mitochondrial carrier protein; EC Number: none; Gene id: NCLIV_065050

Pathway name: Tricarboxylic acid (TCA) cycle

Tricarboxylic acid cycle also called citrate cycle and Krebs cycle is the third step in aerobic respiration. In eukaryotes, this process takes place in the mitochondrial matrix. It utilises acetyl-CoA from pyruvate oxidation or fatty acid/protein degradation as substrate. In addition, each cycle utilises 2 H2O molecules and generates CO2 and coenzyme-A. This is a cycle of eight enzymes catalysing nine reactions where oxaloacetate, which reacts with acetyl-CoA in the first step, is replenished in the last step. The reverse of this cycle called reverse or reductive Krebs cycle also occurs in some bacteria which utilises CO2 and H2O to synthesise carbon compounds.
Genes for all the enzymes of this pathway are present in the Neospora caninum genome as in Toxoplasma gondii. Almost all of these enzymes are targeted to mitochondrion (either experimentally or bioinformatics predictions) in T. gondii [1, 2]. The only enzyme which is present in T. gondii and N. caninum and absent in Plasmodium falciparum is 2.3.3.8. Although the pyruvate dehydrogenase complex is present in the apicoplast in apicomplexans such as N. caninum, P. falciparum and T. gondii [3], the presence of complete pathways which catalyse generation of acetyl-CoA from fatty acids (fatty acid recycling and degradation) and branched chain amino acids (leucine, isoleucine and valine metabolism) suggests possible sources of acetyl-coA for Krebs cycle. This also suggests possible role of Krebs cycle in energy generation in at least some life cycle stages of T. gondii and N. caninum. The presence of anaplerotic enzymes which replenish oxaloacetate such as pyruvate carboxylase and PEP carboxykinase (pyruvate metabolism) suggests that Krebs cycle also has role in biosynthetic pathways. For more details on any available experimental evidence in Apicomplexa, refer to the TCA cycle pathway page for T. gondii.

Sources and fates of metabolites:
- substrate CoA, from Pantothenate and CoA biosynthesis
- product Malate, used in Host
- substrate Glutamate, from Glutamate metabolism
- product Acetyl-CoA, used in Pyruvate metabolism, Tricarboxylic acid (TCA) cycle, Fatty acid elongation in the cytosol, Fatty acid elongation in the ER
- substrate 2-oxoglutarate, from Pyruvate metabolism
- substrate Succinate, from 2-methylcitrate cycle
